Regulated entity: BRAF
Type: protein
Organism: Homo sapiens
Identifier: P15056
Protein name: Serine/threonine-protein kinase B-raf

Curated causal relations that act on it:
- HRAS (GTPase HRas) up-regulates BRAF by binding.
  Evidence (PMID 7706312; Mus musculus, NIH-3T3 cell): Association of B-Raf with immobilized Ras occurred independently of prior stimulation of cells with serum, suggesting that primarily the production of GTP-Ras by mitogen stimulation is critical for the formation of B-Raf_GTP-Ras complexes.
  Evidence (PMID 18098337; Homo sapiens): BRAF kinase is a downstream target of KRAS and activates the MAPK pathway.
- HRAS (GTPase HRas) up-regulates the activity of BRAF by binding.
  Evidence (PMID 21779497; Homo sapiens): The raf family of proteins (raf-1, a-raf, and b-raf) is serine/threonine kinases that bind to the effector region of ras-gtp, thus inducing translocation of the protein to the plasma membrane. Once there, raf proteins are activated and phosphorylated by different protein kinases.
- KRAS (GTPase KRas) up-regulates the activity of BRAF by binding.
  Evidence (PMID 21779497; Homo sapiens): The raf family of proteins (raf-1, a-raf, and b-raf) is serine/threonine kinases that bind to the effector region of ras-gtp, thus inducing translocation of the protein to the plasma membrane. Once there, raf proteins are activated and phosphorylated by different protein kinases.
- KSR1 (Kinase suppressor of Ras 1) up-regulates the activity of BRAF by binding.
  Evidence (PMID 29433126; Homo sapiens, HEK-293 cell): In mammals, RAF family kinases include three catalytically competent enzymes (ARAF, BRAF and CRAF) and two pseudokinases (KSR1 and KSR2) that have been described as scaffolds owing to their apparent ability to bridge RAF isoforms and their substrate, mitogen-activated protein kinase kinase (MEK).Kinase suppressor of Ras (KSR) pseudokinases were also shown to dimerize with kinase-competent RAFs to stimulate catalysis allosterically.
- KSR2 (Kinase suppressor of Ras 2) up-regulates the activity of BRAF by binding.
  Evidence (PMID 29433126; Homo sapiens, HEK-293 cell): In mammals, RAF family kinases include three catalytically competent enzymes (ARAF, BRAF and CRAF) and two pseudokinases (KSR1 and KSR2) that have been described as scaffolds owing to their apparent ability to bridge RAF isoforms and their substrate, mitogen-activated protein kinase kinase (MEK).Kinase suppressor of Ras (KSR) pseudokinases were also shown to dimerize with kinase-competent RAFs to stimulate catalysis allosterically.
- NRAS (GTPase NRas) up-regulates the activity of BRAF by binding.
  Evidence (PMID 21779497; Homo sapiens): The raf family of proteins (raf-1, a-raf, and b-raf) is serine/threonine kinases that bind to the effector region of ras-gtp, thus inducing translocation of the protein to the plasma membrane. Once there, raf proteins are activated and phosphorylated by different protein kinases.
- RAP1A (Ras-related protein Rap-1A) up-regulates the activity of BRAF by binding.
  Evidence (PMID 24290981; Homo sapiens, HEK-293T cell): Our data are consistent with a pathway involving the cAMP-mediated activation of Rapgef2, which then stimulates Rap1, leading to increases in B-Raf, MEK, and ERK activity.Increased intracellular concentrations of cAMP enhanced the Rapgef2-dependent activation of Rap1, which in turn associated with B-Raf to enable the activation of ERK and subsequent neuronal- and endocrine-specific cellular outcomes, such as induction of neuroendocrine-specific genes and extension of neuritic processes (neuritogenesis).
- RIT1 (GTP-binding protein Rit1) up-regulates the activity of BRAF by binding.
  Evidence (PMID 23791108; Mus musculus, NIH-3T3 cell): It is possible that RIT1 interacts with RAF1 and that gain-of-function mutations in RIT1 and RAF1 exert similar effects in heart development.
- PPP1CA (Serine/threonine-protein phosphatase PP1-alpha catalytic subunit) up-regulates the activity of BRAF by dephosphorylation.
  Evidence (PMID 29335436; Homo sapiens): To address whether PP1α activates B-Raf through these inhibitory sites, we made use of B-Raf protein mutants in which an individual inhibitory site, as well as all four sites (4A), were mutated to alanine. We confirmed that GST-B-Raf was phosphorylated by ERK2 in vitro xref , mainly on S151 and T753 (Fig.  xref ), and found that PP1α dephosphorylated B-Raf on both ERK phosphorylation sites (Fig.  xref ).
- 1-methyl-5-[[2-[5-(trifluoromethyl)-1H-imidazol-2-yl]-4-pyridinyl]oxy]-N-[4-(trifluoromethyl)phenyl]-2-benzimidazolamine (chemical) down-regulates the activity of BRAF by chemical inhibition.
  Evidence (PMID 22037378; in vitro): Our data set represents the most detailed comprehensive assessment of the reactivity of known and clinical kinase inhibitors across the kinome published to date.   The data also show that for at least 15 of the 27 kinases that are the primary, intended targets for the compounds tested and that are represented in the assay panel, selective inhibitors, as assessed by both absolute selectivity across the kinome and selectivity relative to the primary target, are among the 72 tested here.
- 5-[1-(2-hydroxyethyl)-3-pyridin-4-yl-4-pyrazolyl]-2,3-dihydroinden-1-one oxime (chemical) down-regulates the activity of BRAF by chemical inhibition.
  Evidence (PMID 22037378; in vitro): Our data set represents the most detailed comprehensive assessment of the reactivity of known and clinical kinase inhibitors across the kinome published to date.   The data also show that for at least 15 of the 27 kinases that are the primary, intended targets for the compounds tested and that are represented in the assay panel, selective inhibitors, as assessed by both absolute selectivity across the kinome and selectivity relative to the primary target, are among the 72 tested here.
- CCT239065 (chemical) down-regulates BRAF by chemical inhibition.
  Evidence (Other; Homo sapiens; Selleck)
- GDC-0879 (chemical) down-regulates BRAF by chemical inhibition.
  Evidence (Other; Homo sapiens; Selleck)
- N-[4-[(4-Ethylpiperazin-1-yl)methyl]-3-(trifluoromethyl)phenyl]-3-[(E)-2-(4-methoxy-1H-pyrrolo[2,3-b]pyridin-5-yl)ethenyl]-4-methylbenzamide (chemical) down-regulates the activity of BRAF by chemical inhibition.
  Evidence (PMID 32069833; in vitro): HG6-64-1 is a specific BRAF inhibitor
- PLX-4720 (chemical) down-regulates the activity of BRAF by chemical inhibition.
  Evidence (PMID 22037378; in vitro): Our data set represents the most detailed comprehensive assessment of the reactivity of known and clinical kinase inhibitors across the kinome published to date.   The data also show that for at least 15 of the 27 kinases that are the primary, intended targets for the compounds tested and that are represented in the assay panel, selective inhibitors, as assessed by both absolute selectivity across the kinome and selectivity relative to the primary target, are among the 72 tested here.
- dabrafenib (chemical) down-regulates the activity of BRAF by chemical inhibition.
  Evidence (PMID 24720932; in vitro): Dabrafenib is known to inhibit V600E, V600K and V600D BRAF enzymes with in vitro IC50 values of 0.65, 0.5 and 1.84 nM, respectively. Dabrafenib can inhibit wild-type BRAF and CRAF kinases with IC50 values of 3.2 and 5.0 nM. Other kinases (SIK1, NEK111 and LIMK1) can be inhibited by dabrafenib when administered in high concentrations
- regorafenib (chemical) down-regulates the activity of BRAF by chemical inhibition.
  Evidence (PMID 26254357; Homo sapiens): A novel multi-kinase inhibitor, regorafenib (Figure 1), inhibits vascular endothelial growth factor receptor (VEGFR) 1, VEGFR2, and VEGFR3, that play key roles in angiogenesis, and fibroblast growth factor receptor (FGFR) 1, platelet-derived growth factor receptor-β (PDGFR-β), tyrosine kinase with immunoglobulin and epidermal growth factor homology domain 2 (TIE2) and the mutant oncogenic kinase KIT, RET, B-RAF
- sorafenib (chemical) down-regulates BRAF by chemical inhibition.
  Evidence (PMID 21654832; Homo sapiens, melanoma cell): Inhibition of map kinases mek, jnk, p38, and multikinases (braf, craf, vegfp by sorafenib) in wm-115 and m14 human melanoma cell lines led to either significant reduction or complete inhibition of the plk-1 protein expression.
- sorafenib (chemical) down-regulates the activity of BRAF by chemical inhibition.
  Evidence (PMID 22037378; in vitro): Our data set represents the most detailed comprehensive assessment of the reactivity of known and clinical kinase inhibitors across the kinome published to date.   The data also show that for at least 15 of the 27 kinases that are the primary, intended targets for the compounds tested and that are represented in the assay panel, selective inhibitors, as assessed by both absolute selectivity across the kinome and selectivity relative to the primary target, are among the 72 tested here.
- sorafenib tosylate (chemical) down-regulates the activity of BRAF by chemical inhibition.
  Evidence (PMID 16757355; in vitro): This effort culminated in the identification of the clinical candidate BAY 43-9006 (Sorafenib, Nexavar), which has recently been approved by the FDA for advanced renal cell carcinoma in phase III clinical trials. Sorafenib inhibited the kinase activity of both C-RAF and B-RAF (wild type and V600E mutant).
- vemurafenib (chemical) down-regulates the activity of BRAF by chemical inhibition.
  Evidence (PMID 23094782; Homo sapiens): Metastatic melanoma is an aggressive disease resistant to chemotherapy. Recent clinical trials have reported improved survival for two novel agents; ipilimumab, a humanized, IgG1 monoclonal antibody that blocks cytotoxic T-lymphocyte-associated antigen 4 (CTLA-4) and vemurafenib , a BRAF (v-raf murine sarcoma viral oncogene homolog B1) inhibitor targeting an activating mutation in the serine-threonine-protein kinase BRAF gene.
- AKT (protein family: AKT1, AKT2, AKT3) down-regulates BRAF by phosphorylation at Ser428 (GPQRERKsSSSSEDR), Thr440 (EDRNRMKtLGRRDSS), Ser364 (FGQRDRSsSAPNVHI).
  Evidence (PMID 10869359; Homo sapiens): We show that phosphorylation of b-raf by akt occurs at multiple residues within its amino terminal regulatory domain, at both the conserved and unique phosphorylation sites. Akt phosphorylated b-raf on s364 and s428 to inactivate its kinase activity b-raf contains three akt consensus sites, table i. One site, ser364 is conserved with c-raf;however, two sites, ser428 and thr439, are unique to b-raf
- AKT1 (RAC-alpha serine/threonine-protein kinase) down-regulates the activity of BRAF by phosphorylation at Ser365 (GQRDRSSsAPNVHIN), Ser429 (PQRERKSsSSSEDRN).
  Evidence (PMID 10869359; Homo sapiens): Akt phosphorylates both S364 and S428. Akt downregulates B-Raf activity in vivo
- AKT2 (RAC-beta serine/threonine-protein kinase) down-regulates BRAF by phosphorylation at Ser364 (FGQRDRSsSAPNVHI), Ser428 (GPQRERKsSSSSEDR), Thr440 (EDRNRMKtLGRRDSS).
  Evidence (PMID 10869359; Homo sapiens): We show that phosphorylation of b-raf by akt occurs at multiple residues within its amino terminal regulatory domain, at both the conserved and unique phosphorylation sites. Akt phosphorylated b-raf on s364 and s428 to inactivate its kinase activity b-raf contains three akt consensus sites, table i. One site, ser364 is conserved with c-raf;however, two sites, ser428 and thr439, are unique to b-raf
- AKT3 (RAC-gamma serine/threonine-protein kinase) down-regulates BRAF by phosphorylation at Ser364 (FGQRDRSsSAPNVHI), Ser428 (GPQRERKsSSSSEDR).
  Evidence (PMID 10869359; Homo sapiens): We show that phosphorylation of b-raf by akt occurs at multiple residues within its aminoterminal regulatory domain, at both the conserved and unique phosphorylation sites. Akt phosphorylated b-raf on s364 and s428 to inactivate its kinase activity.
- BRAF (Serine/threonine-protein kinase B-raf) down-regulates the activity of BRAF by phosphorylation at Ser467 (GQRIGSGsFGTVYKG), Ser465 (TVGQRIGsGSFGTVY), Ser614 (SHQFEQLsGSILWMA).
  Evidence (PMID 31929109; Homo sapiens): We previously identified that BRAFWT can autophosphorylate its P-loop (Ser-465/Ser-467) to inactivate itself in the absence of native substrate MEK
  Evidence (PMID 27345148; Homo sapiens, HEK-293T cell): The phosphorylation of S614 is mitogen inducible and the result of autophosphorylation. These data suggest that phosphorylation at this site is inhibitory, and part of the physiological shut-down mechanism of BRAF signalling.
- ERK1/2 (protein family: MAPK3, MAPK1) down-regulates BRAF by phosphorylation at Thr401 (STTGLSAtPPASLPG).
  Evidence (PMID 21135229; Homo sapiens): We show that b-raf is a calcineurin substrate;among calcineurin target residues on b-raf is t401, a site of negative feedback phosphorylation by erk1/2. Blocking calcineurin activity in _ cells prevents dephosphorylation of b-raf t401 and decreases b-raf and erk1/2 activities.
- ERK1/2 (protein family: MAPK3, MAPK1) down-regulates the activity of BRAF by phosphorylation at Ser151 (VARSNPKsPQKPIVR).
  Evidence (PMID 21478863; Homo sapiens, melanoma cell): We show that overactivation of the MAPK pathway, induced by the oncogenic Ras in melanoma, induces constitutive phosphorylation of BRAF on Ser151 by ERK, which inhibits NRAS-BRAF interaction
- Gbeta (protein family: GNB5, GNB3, GNB1, GNB2, GNB4) down-regulates BRAF by phosphorylation.
  Evidence (PMID 16508002; Homo sapiens; inferred from 70% family members): Erk-induced phosphorylation of b-raf on t753 promoted the disassembly of raf heterodimers, and the mutation of t753 prolonged growth factor-induced heterodimerization. The b-raf t753a mutant enhanced differentiation of pc12 cells, which was previously shown to be dependent on sustained erk signaling. Site is critical for v-src dependent modulation of slk kinase activity.
- MAPK1 (Mitogen-activated protein kinase 1) down-regulates the activity of BRAF by phosphorylation at Thr753 (YACASPKtPIQAGGY), Ser151 (VARSNPKsPQKPIVR).
  Evidence (PMID 16508002; Rattus norvegicus, PC-12 cell): Erk-induced phosphorylation of b-raf on t753 promoted the disassembly of raf heterodimers, and the mutation of t753 prolonged growth factor-induced heterodimerization. The b-raf t753a mutant enhanced differentiation of pc12 cells, which was previously shown to be dependent on sustained erk signaling. Site is critical for v-src dependent modulation of slk kinase activity.
  Evidence (PMID 21478863; Homo sapiens, melanoma cell): We show that overactivation of the MAPK pathway, induced by the oncogenic Ras in melanoma, induces constitutive phosphorylation of BRAF on Ser151 by ERK, which inhibits NRAS-BRAF interaction
- MAPK3 (Mitogen-activated protein kinase 3) down-regulates BRAF by phosphorylation at Thr753 (YACASPKtPIQAGGY).
  Evidence (PMID 16508002; Homo sapiens): Erk-induced phosphorylation of b-raf on t753 promoted the disassembly of raf heterodimers, and the mutation of t753 prolonged growth factor-induced heterodimerization. The b-raf t753a mutant enhanced differentiation of pc12 cells, which was previously shown to be dependent on sustained erk signaling. Site is critical for v-src dependent modulation of slk kinase activity.
  Evidence (PMID 19933846; Homo sapiens): Erk-induced phosphorylation of b-raf on t753 promoted the disassembly of raf heterodimers, and the mutation of t753 prolonged growth factor-induced heterodimerization. The b-raf t753a mutant enhanced differentiation of pc12 cells, which was previously shown to be dependent on sustained erk signaling. Site is critical for v-src dependent modulation of slk kinase activity.
- MAPK3 (Mitogen-activated protein kinase 3) down-regulates the activity of BRAF by phosphorylation at Ser151 (VARSNPKsPQKPIVR).
  Evidence (PMID 21478863; Homo sapiens, melanoma cell): We show that overactivation of the MAPK pathway, induced by the oncogenic Ras in melanoma, induces constitutive phosphorylation of BRAF on Ser151 by ERK, which inhibits NRAS-BRAF interaction
- PRKACA (cAMP-dependent protein kinase catalytic subunit alpha) down-regulates the activity of BRAF by phosphorylation at Ser429 (PQRERKSsSSSEDRN).
  Evidence (PMID 11510412; Rattus norvegicus, PC-12 cell): The in vitro phosphorylation of a site unique to B-Raf (Ser429) has been proposed to be responsible for the negative regulation of the isoenzyme by Akt. Using phosphopetide mapping and site-directed mutagenesis we showed that Ser429 is phosphorylated upon cAMP elevation in PC12 cells and proposed that PKA is a major kinase phosphorylating the B-Raf-specific site in vivo
  Evidence (PMID 11510412; in vitro): Direct phosphorylation of B-Raf by PKA exerts a negative effect on its kinase activity, essentially via phosphorylation of Ser429
- SGK1 (Serine/threonine-protein kinase Sgk1) down-regulates the activity of BRAF by phosphorylation.
  Evidence (PMID 11410590; Homo sapiens): Serum- and glucocorticoid-inducible kinase SGK phosphorylates and negatively regulates B-Raf. We observed that SGK inhibits B-Raf activity.
- RNF149 (E3 ubiquitin-protein ligase RNF149) destabilizes BRAF by polyubiquitination.
  Evidence (PMID 22628551; Homo sapiens, HCT-116 cell): We showed that RNF149 bound directly to the C-terminal kinase-containing domain of wild-type BRAF and induced ubiquitination, followed by proteasome-dependent degradation, of the latter protein. Functionally, RNF149 attenuated the increase in cell growth induced by wild-type BRAF.